MNXR153114: reaction in the MetaNetX namespace

Reaction: hydrogencarbonate + ATP + Holo-[carboxylase] = H(+) + ADP + Carboxybiotin-carboxyl-carrier protein + phosphate
Mass and charge balanced.
EC numbers: 6.3.4.14 (biotin carboxylase); 6.4.1.1 (pyruvate carboxylase)

The same reaction in each source database:
- SABIO-RK 4080: ATP + Hydrogencarbonate + Holo-[carboxylase] = ADP + Phosphate + Carboxybiotin-carboxyl-carrier protein
